# cyanuric acid amidohydrolase
KEGG ortholog K03383
Symbol: atzD
EC: 3.5.2.15

## Reactions catalysed
- Cyanuric acid + H2O <=> 1-Carboxybiuret (R12332)

## Pathways
- Atrazine degradation (map00791)
- Metabolic pathways (map01100)
- Microbial metabolism in diverse environments (map01120)

## Functional classification
- Enzymes > 3. Hydrolases > 3.5  Acting on carbon-nitrogen bonds, other than peptide bonds > 3.5.2  In cyclic amides > 3.5.2.15  cyanuric acid amidohydrolase

## Cross-references
- GO: 0018753

## References
- Eaton RW and Karns JS. Cloning and comparison of the DNA encoding ammelide aminohydrolase and cyanuric acid amidohydrolase from three s-triazine-degrading bacterial strains. J Bacteriol 173:1363-6 (1991) PMID:1991731
